fenarimol
Danio rerio, Comparative Toxicogenomics Database, MeSH C033789

Interactions in context:
- fenarimol inhibits the reaction [[6-fluorotestosterone co-treated with Norgestrel] binds to and results in increased activity of AR protein] (PMID 33049310)
- fenarimol binds to and results in increased activity of ESR1 protein (PMID 33049310)
- fenarimol binds to and results in increased activity of ESR2A protein (PMID 33049310)
- fenarimol binds to and results in increased activity of ESR2B protein (PMID 33049310)
- fenarimol binds to and results in increased activity of PPARG protein (PMID 33049310)
- fenarimol binds to and results in decreased activity of THRB protein (PMID 33049310)
